Ajay_Bhalla_2007_PKM (BioModels MODEL9147232940) (part 2 of 2)

Publication: PMID 19404460

28. MAPK_slash_MAPKK_star__slash_MAPKKtyr_1: MAPK_slash_MAPK [dendgeom] + MAPK_slash_MAPKK_star_ [dendgeom] <=> MAPK_slash_MAPKK_star__slash_MAPKKtyr_slash_MAPKKtyr_cplx [dendgeom]
   rate = k1 * MAPK_slash_MAPK * MAPK_slash_MAPKK_star_ - k2 * MAPK_slash_MAPKK_star__slash_MAPKKtyr_slash_MAPKKtyr_cplx
   with k1 = 4.07264e-12 litre^2 10^-6 mole^-1 second^-1, k2 = 1.5084e-13 litre second^-1
   The actual MAPKK is 2 forms from Seger et al JBC 267:20 14373(1992) Vmax = 150nmol/min/mg From Haystead et al FEBS 306(1):17-22 we get Km=46.6nM for at least one of the phosphs. Putting these together: k3=0.15/sec, scale to get k2=0.6. k1=0.75/46.6nM=2.7e-5
29. MAPK_slash_MAPKK_star__slash_MAPKKtyr_2: MAPK_slash_MAPKK_star__slash_MAPKKtyr_slash_MAPKKtyr_cplx [dendgeom] => MAPK_slash_MAPK_minus_tyr [dendgeom] + MAPK_slash_MAPKK_star_ [dendgeom]
   rate = k3 * MAPK_slash_MAPKK_star__slash_MAPKKtyr_slash_MAPKKtyr_cplx
   with k3 = 3.771e-14 litre second^-1
30. MAPK_slash_MAPKK_star__slash_MAPKKthr_1: MAPK_slash_MAPK_minus_tyr [dendgeom] + MAPK_slash_MAPKK_star_ [dendgeom] <=> MAPK_slash_MAPKK_star__slash_MAPKKthr_slash_MAPKKthr_cplx [dendgeom]
   rate = k1 * MAPK_slash_MAPK_minus_tyr * MAPK_slash_MAPKK_star_ - k2 * MAPK_slash_MAPKK_star__slash_MAPKKthr_slash_MAPKKthr_cplx
   with k1 = 4.07264e-12 litre^2 10^-6 mole^-1 second^-1, k2 = 1.5084e-13 litre second^-1
   Rate consts same as for MAPKKtyr.
31. MAPK_slash_MAPKK_star__slash_MAPKKthr_2: MAPK_slash_MAPKK_star__slash_MAPKKthr_slash_MAPKKthr_cplx [dendgeom] => MAPK_star_ [dendgeom] + MAPK_slash_MAPKK_star_ [dendgeom]
   rate = k3 * MAPK_slash_MAPKK_star__slash_MAPKKthr_slash_MAPKKthr_cplx
   with k3 = 3.771e-14 litre second^-1
32. MAPK_slash_Raf_minus_GTP_minus_Ras_slash_Raf_minus_GTP_minus_Ras_dot_1_1: MAPK_slash_MAPKK [dendgeom] + MAPK_slash_Raf_minus_GTP_minus_Ras [dendgeom] <=> MAPK_slash_Raf_minus_GTP_minus_Ras_slash_Raf_minus_GTP_minus_Ras_dot_1_slash_Raf_minus_GTP_minus_Ras_dot_1_cplx [dendgeom]
   rate = k1 * MAPK_slash_MAPKK * MAPK_slash_Raf_minus_GTP_minus_Ras - k2 * MAPK_slash_Raf_minus_GTP_minus_Ras_slash_Raf_minus_GTP_minus_Ras_dot_1_slash_Raf_minus_GTP_minus_Ras_dot_1_cplx
   with k1 = 1.18513e-12 litre^2 10^-6 mole^-1 second^-1, k2 = 1.5084e-13 litre second^-1
   Kinetics are the same as for the craf_1* activity, ie., k1=5.5e-6, k2=0.42, k3 = 0.105 These are basedo n Force et al PNAS USA 91 1270-1274, 1994., but k1 is scaled up 5x (ie., Km is scaled down 5x to the value used here and for craf_1* activity: Km = 0.1591).
33. MAPK_slash_Raf_minus_GTP_minus_Ras_slash_Raf_minus_GTP_minus_Ras_dot_1_2: MAPK_slash_Raf_minus_GTP_minus_Ras_slash_Raf_minus_GTP_minus_Ras_dot_1_slash_Raf_minus_GTP_minus_Ras_dot_1_cplx [dendgeom] => MAPK_slash_MAPKK_minus_ser [dendgeom] + MAPK_slash_Raf_minus_GTP_minus_Ras [dendgeom]
   rate = k3 * MAPK_slash_Raf_minus_GTP_minus_Ras_slash_Raf_minus_GTP_minus_Ras_dot_1_slash_Raf_minus_GTP_minus_Ras_dot_1_cplx
   with k3 = 3.771e-14 litre second^-1
34. MAPK_slash_Raf_minus_GTP_minus_Ras_slash_Raf_minus_GTP_minus_Ras_dot_2_1: MAPK_slash_MAPKK_minus_ser [dendgeom] + MAPK_slash_Raf_minus_GTP_minus_Ras [dendgeom] <=> MAPK_slash_Raf_minus_GTP_minus_Ras_slash_Raf_minus_GTP_minus_Ras_dot_2_slash_Raf_minus_GTP_minus_Ras_dot_2_cplx [dendgeom]
   rate = k1 * MAPK_slash_MAPKK_minus_ser * MAPK_slash_Raf_minus_GTP_minus_Ras - k2 * MAPK_slash_Raf_minus_GTP_minus_Ras_slash_Raf_minus_GTP_minus_Ras_dot_2_slash_Raf_minus_GTP_minus_Ras_dot_2_cplx
   with k1 = 1.18513e-12 litre^2 10^-6 mole^-1 second^-1, k2 = 1.5084e-13 litre second^-1
   Kinetics are the same as for the craf_1* activity, ie., k1=5.5e-6, k2=0.42, k3 = 0.105 These are basedo n Force et al PNAS USA 91 1270-1274, 1994., but k1 is scaled up 5x (ie., Km is scaled down 5x to the value used here and for craf_1* activity: Km = 0.1591).
35. MAPK_slash_Raf_minus_GTP_minus_Ras_slash_Raf_minus_GTP_minus_Ras_dot_2_2: MAPK_slash_Raf_minus_GTP_minus_Ras_slash_Raf_minus_GTP_minus_Ras_dot_2_slash_Raf_minus_GTP_minus_Ras_dot_2_cplx [dendgeom] => MAPK_slash_MAPKK_star_ [dendgeom] + MAPK_slash_Raf_minus_GTP_minus_Ras [dendgeom]
   rate = k3 * MAPK_slash_Raf_minus_GTP_minus_Ras_slash_Raf_minus_GTP_minus_Ras_dot_2_slash_Raf_minus_GTP_minus_Ras_dot_2_cplx
   with k3 = 3.771e-14 litre second^-1
36. MAPK_slash_Raf_star__minus_GTP_minus_Ras_slash_Raf_star__minus_GTP_minus_Ras_dot_1_1: MAPK_slash_MAPKK [dendgeom] + MAPK_slash_Raf_star__minus_GTP_minus_Ras [dendgeom] <=> MAPK_slash_Raf_star__minus_GTP_minus_Ras_slash_Raf_star__minus_GTP_minus_Ras_dot_1_slash_Raf_star__minus_GTP_minus_Ras_dot_1_cplx [dendgeom]
   rate = k1 * MAPK_slash_MAPKK * MAPK_slash_Raf_star__minus_GTP_minus_Ras - k2 * MAPK_slash_Raf_star__minus_GTP_minus_Ras_slash_Raf_star__minus_GTP_minus_Ras_dot_1_slash_Raf_star__minus_GTP_minus_Ras_dot_1_cplx
   with k1 = 1.18513e-12 litre^2 10^-6 mole^-1 second^-1, k2 = 1.5084e-13 litre second^-1
   Kinetics are the same as for the craf-1* activity, ie., k1=1.1e-6, k2=.42, k3 =0.105 These are based on Force et al PNAS USA 91 1270-1274 1994. These parms cannot reach the observed 4X stim of MAPK. So lets increase the affinity, ie, raise k1 10X to 1.1e-5 Lets take it back down to where it was. Back up to 5X: 5.5e-6
37. MAPK_slash_Raf_star__minus_GTP_minus_Ras_slash_Raf_star__minus_GTP_minus_Ras_dot_1_2: MAPK_slash_Raf_star__minus_GTP_minus_Ras_slash_Raf_star__minus_GTP_minus_Ras_dot_1_slash_Raf_star__minus_GTP_minus_Ras_dot_1_cplx [dendgeom] => MAPK_slash_MAPKK_minus_ser [dendgeom] + MAPK_slash_Raf_star__minus_GTP_minus_Ras [dendgeom]
   rate = k3 * MAPK_slash_Raf_star__minus_GTP_minus_Ras_slash_Raf_star__minus_GTP_minus_Ras_dot_1_slash_Raf_star__minus_GTP_minus_Ras_dot_1_cplx
   with k3 = 3.771e-14 litre second^-1
38. MAPK_slash_Raf_star__minus_GTP_minus_Ras_slash_Raf_star__minus_GTP_minus_Ras_dot_2_1: MAPK_slash_MAPKK_minus_ser [dendgeom] + MAPK_slash_Raf_star__minus_GTP_minus_Ras [dendgeom] <=> MAPK_slash_Raf_star__minus_GTP_minus_Ras_slash_Raf_star__minus_GTP_minus_Ras_dot_2_slash_Raf_star__minus_GTP_minus_Ras_dot_2_cplx [dendgeom]
   rate = k1 * MAPK_slash_MAPKK_minus_ser * MAPK_slash_Raf_star__minus_GTP_minus_Ras - k2 * MAPK_slash_Raf_star__minus_GTP_minus_Ras_slash_Raf_star__minus_GTP_minus_Ras_dot_2_slash_Raf_star__minus_GTP_minus_Ras_dot_2_cplx
   with k1 = 1.18513e-12 litre^2 10^-6 mole^-1 second^-1, k2 = 1.5084e-13 litre second^-1
   Same kinetics as other c-raf activated forms. See Force et al PNAS 91 1270-1274 1994. k1 = 1.1e-6, k2 = .42, k3 = 1.05 raise k1 to 5.5e-6
39. MAPK_slash_Raf_star__minus_GTP_minus_Ras_slash_Raf_star__minus_GTP_minus_Ras_dot_2_2: MAPK_slash_Raf_star__minus_GTP_minus_Ras_slash_Raf_star__minus_GTP_minus_Ras_dot_2_slash_Raf_star__minus_GTP_minus_Ras_dot_2_cplx [dendgeom] => MAPK_slash_MAPKK_star_ [dendgeom] + MAPK_slash_Raf_star__minus_GTP_minus_Ras [dendgeom]
   rate = k3 * MAPK_slash_Raf_star__minus_GTP_minus_Ras_slash_Raf_star__minus_GTP_minus_Ras_dot_2_slash_Raf_star__minus_GTP_minus_Ras_dot_2_cplx
   with k3 = 3.771e-14 litre second^-1
40. MKP_minus_1_slash_MKP1_minus_tyr_minus_deph_1: MAPK_slash_MAPK_minus_tyr [dendgeom] + MKP_minus_1 [dendgeom] <=> MKP_minus_1_slash_MKP1_minus_tyr_minus_deph_slash_MKP1_minus_tyr_minus_deph_cplx [dendgeom]
   rate = k1 * MAPK_slash_MAPK_minus_tyr * MKP_minus_1 - k2 * MKP_minus_1_slash_MKP1_minus_tyr_minus_deph_slash_MKP1_minus_tyr_minus_deph_cplx
   with k1 = 3.59142e-13 litre^2 10^-6 mole^-1 second^-1, k2 = 2.0112e-12 litre second^-1
   The original kinetics have been modified to obey the k2 = 4 * k3 rule, while keeping kcat and Km fixed. As noted in the NOTES, the only constraining data point is the time course of MAPK dephosphorylation, which this model satisfies. It would be nice to have more accurate estimates of rate consts and MKP-1 levels from the literature. Effective Km : 67 nM kcat = 1.43 umol/min/mg
41. MKP_minus_1_slash_MKP1_minus_tyr_minus_deph_2: MKP_minus_1_slash_MKP1_minus_tyr_minus_deph_slash_MKP1_minus_tyr_minus_deph_cplx [dendgeom] => MAPK_slash_MAPK [dendgeom] + MKP_minus_1 [dendgeom]
   rate = k3 * MKP_minus_1_slash_MKP1_minus_tyr_minus_deph_slash_MKP1_minus_tyr_minus_deph_cplx
   with k3 = 5.028e-13 litre second^-1
42. MKP_minus_1_slash_MKP1_minus_thr_minus_deph_1: MAPK_star_ [dendgeom] + MKP_minus_1 [dendgeom] <=> MKP_minus_1_slash_MKP1_minus_thr_minus_deph_slash_MKP1_minus_thr_minus_deph_cplx [dendgeom]
   rate = k1 * MAPK_star_ * MKP_minus_1 - k2 * MKP_minus_1_slash_MKP1_minus_thr_minus_deph_slash_MKP1_minus_thr_minus_deph_cplx
   with k1 = 3.59142e-13 litre^2 10^-6 mole^-1 second^-1, k2 = 2.0112e-12 litre second^-1
   See MKP1-tyr-deph
43. MKP_minus_1_slash_MKP1_minus_thr_minus_deph_2: MKP_minus_1_slash_MKP1_minus_thr_minus_deph_slash_MKP1_minus_thr_minus_deph_cplx [dendgeom] => MAPK_slash_MAPK_minus_tyr [dendgeom] + MKP_minus_1 [dendgeom]
   rate = k3 * MKP_minus_1_slash_MKP1_minus_thr_minus_deph_slash_MKP1_minus_thr_minus_deph_cplx
   with k3 = 5.028e-13 litre second^-1
44. PPhosphatase2A_slash_craf_minus_deph_1: MAPK_slash_craf_minus_1_star_ [dendgeom] + PPhosphatase2A [dendgeom] <=> PPhosphatase2A_slash_craf_minus_deph_slash_craf_minus_deph_cplx [dendgeom]
   rate = k1 * MAPK_slash_craf_minus_1_star_ * PPhosphatase2A - k2 * PPhosphatase2A_slash_craf_minus_deph_slash_craf_minus_deph_cplx
   with k1 = 2.40856e-13 litre^2 10^-6 mole^-1 second^-1, k2 = 3.0168e-12 litre second^-1
   See parent PPhosphatase2A for parms
45. PPhosphatase2A_slash_craf_minus_deph_2: PPhosphatase2A_slash_craf_minus_deph_slash_craf_minus_deph_cplx [dendgeom] => MAPK_slash_craf_minus_1 [dendgeom] + PPhosphatase2A [dendgeom]
   rate = k3 * PPhosphatase2A_slash_craf_minus_deph_slash_craf_minus_deph_cplx
   with k3 = 7.542e-13 litre second^-1
46. PPhosphatase2A_slash_MAPKK_minus_deph_1: MAPK_slash_MAPKK_star_ [dendgeom] + PPhosphatase2A [dendgeom] <=> PPhosphatase2A_slash_MAPKK_minus_deph_slash_MAPKK_minus_deph_cplx [dendgeom]
   rate = k1 * MAPK_slash_MAPKK_star_ * PPhosphatase2A - k2 * PPhosphatase2A_slash_MAPKK_minus_deph_slash_MAPKK_minus_deph_cplx
   with k1 = 2.40856e-13 litre^2 10^-6 mole^-1 second^-1, k2 = 3.0168e-12 litre second^-1
   See: Kyriakis et al Nature 358 pp 417-421 1992 Ahn et al Curr Op Cell Biol 4:992-999 1992 for this pathway. See parent PPhosphatase2A for parms.
47. PPhosphatase2A_slash_MAPKK_minus_deph_2: PPhosphatase2A_slash_MAPKK_minus_deph_slash_MAPKK_minus_deph_cplx [dendgeom] => MAPK_slash_MAPKK_minus_ser [dendgeom] + PPhosphatase2A [dendgeom]
   rate = k3 * PPhosphatase2A_slash_MAPKK_minus_deph_slash_MAPKK_minus_deph_cplx
   with k3 = 7.542e-13 litre second^-1
48. PPhosphatase2A_slash_MAPKK_minus_deph_minus_ser_1: MAPK_slash_MAPKK_minus_ser [dendgeom] + PPhosphatase2A [dendgeom] <=> PPhosphatase2A_slash_MAPKK_minus_deph_minus_ser_slash_MAPKK_minus_deph_minus_ser_cplx [dendgeom]
   rate = k1 * MAPK_slash_MAPKK_minus_ser * PPhosphatase2A - k2 * PPhosphatase2A_slash_MAPKK_minus_deph_minus_ser_slash_MAPKK_minus_deph_minus_ser_cplx
   with k1 = 2.40856e-13 litre^2 10^-6 mole^-1 second^-1, k2 = 3.0168e-12 litre second^-1
49. PPhosphatase2A_slash_MAPKK_minus_deph_minus_ser_2: PPhosphatase2A_slash_MAPKK_minus_deph_minus_ser_slash_MAPKK_minus_deph_minus_ser_cplx [dendgeom] => MAPK_slash_MAPKK [dendgeom] + PPhosphatase2A [dendgeom]
   rate = k3 * PPhosphatase2A_slash_MAPKK_minus_deph_minus_ser_slash_MAPKK_minus_deph_minus_ser_cplx
   with k3 = 7.542e-13 litre second^-1
50. PPhosphatase2A_slash_craf_star__star__minus_deph_1: MAPK_slash_craf_minus_1_star__star_ [dendgeom] + PPhosphatase2A [dendgeom] <=> PPhosphatase2A_slash_craf_star__star__minus_deph_slash_craf_star__star__minus_deph_cplx [dendgeom]
   rate = k1 * MAPK_slash_craf_minus_1_star__star_ * PPhosphatase2A - k2 * PPhosphatase2A_slash_craf_star__star__minus_deph_slash_craf_star__star__minus_deph_cplx
   with k1 = 2.40856e-13 litre^2 10^-6 mole^-1 second^-1, k2 = 3.0168e-12 litre second^-1
   Ueki et al JBC 269(22) pp 15756-15761 1994 show hyperphosphorylation of craf, so this is there to dephosphorylate it. Identity of phosphatase is not known to me, but it may be PP2A like the rest, so I have made it so.
51. PPhosphatase2A_slash_craf_star__star__minus_deph_2: PPhosphatase2A_slash_craf_star__star__minus_deph_slash_craf_star__star__minus_deph_cplx [dendgeom] => MAPK_slash_craf_minus_1_star_ [dendgeom] + PPhosphatase2A [dendgeom]
   rate = k3 * PPhosphatase2A_slash_craf_star__star__minus_deph_slash_craf_star__star__minus_deph_cplx
   with k3 = 7.542e-13 litre second^-1
52. Ras_slash_inact_minus_GEF_slash_basal_GEF_activity_1: Ras_slash_GDP_minus_Ras [dendgeom] + Ras_slash_inact_minus_GEF [dendgeom] <=> Ras_slash_inact_minus_GEF_slash_basal_GEF_activity_slash_basal_GEF_activity_cplx [dendgeom]
   rate = k1 * Ras_slash_GDP_minus_Ras * Ras_slash_inact_minus_GEF - k2 * Ras_slash_inact_minus_GEF_slash_basal_GEF_activity_slash_basal_GEF_activity_cplx
   with k1 = 1.24438e-15 litre^2 10^-6 mole^-1 second^-1, k2 = 1.0056e-14 litre second^-1
53. Ras_slash_inact_minus_GEF_slash_basal_GEF_activity_2: Ras_slash_inact_minus_GEF_slash_basal_GEF_activity_slash_basal_GEF_activity_cplx [dendgeom] => Ras_slash_GTP_minus_Ras [dendgeom] + Ras_slash_inact_minus_GEF [dendgeom]
   rate = k3 * Ras_slash_inact_minus_GEF_slash_basal_GEF_activity_slash_basal_GEF_activity_cplx
   with k3 = 2.514e-15 litre second^-1
54. Ras_slash_GEF_star__slash_GEF_star__minus_act_minus_ras_1: Ras_slash_GDP_minus_Ras [dendgeom] + Ras_slash_GEF_star_ [dendgeom] <=> Ras_slash_GEF_star__slash_GEF_star__minus_act_minus_ras_slash_GEF_star__minus_act_minus_ras_cplx [dendgeom]
   rate = k1 * Ras_slash_GDP_minus_Ras * Ras_slash_GEF_star_ - k2 * Ras_slash_GEF_star__slash_GEF_star__minus_act_minus_ras_slash_GEF_star__minus_act_minus_ras_cplx
   with k1 = 2.48886e-14 litre^2 10^-6 mole^-1 second^-1, k2 = 1.0056e-14 litre second^-1
   Kinetics same as GEF-bg-act-ras
55. Ras_slash_GEF_star__slash_GEF_star__minus_act_minus_ras_2: Ras_slash_GEF_star__slash_GEF_star__minus_act_minus_ras_slash_GEF_star__minus_act_minus_ras_cplx [dendgeom] => Ras_slash_GTP_minus_Ras [dendgeom] + Ras_slash_GEF_star_ [dendgeom]
   rate = k3 * Ras_slash_GEF_star__slash_GEF_star__minus_act_minus_ras_slash_GEF_star__minus_act_minus_ras_cplx
   with k3 = 2.514e-15 litre second^-1
56. Ras_slash_GAP_slash_GAP_minus_inact_minus_ras_1: Ras_slash_GTP_minus_Ras [dendgeom] + Ras_slash_GAP [dendgeom] <=> Ras_slash_GAP_slash_GAP_minus_inact_minus_ras_slash_GAP_minus_inact_minus_ras_cplx [dendgeom]
   rate = k1 * Ras_slash_GTP_minus_Ras * Ras_slash_GAP - k2 * Ras_slash_GAP_slash_GAP_minus_inact_minus_ras_slash_GAP_minus_inact_minus_ras_cplx
   with k1 = 6.22031e-12 litre^2 10^-6 mole^-1 second^-1, k2 = 5.028e-12 litre second^-1
   From Eccleston et al JBC 268(36)pp27012-19 get Kd < 2uM, kcat - 10/sec From Martin et al Cell 63 843-849 1990 get Kd ~ 250 nM, kcat = 20/min I will go with the Eccleston figures as there are good error bars (10%). In general the values are reasonably close. k1 = 1.666e-3/sec, k2 = 1000/sec, k3 = 10/sec (note k3 is rate-limiting) 5 Nov 2002: Changed ratio term to 4 from 100. Now we have k1=8.25e-5; k2=40, k3=10. k3 is still rate-limiting.
57. Ras_slash_GAP_slash_GAP_minus_inact_minus_ras_2: Ras_slash_GAP_slash_GAP_minus_inact_minus_ras_slash_GAP_minus_inact_minus_ras_cplx [dendgeom] => Ras_slash_GDP_minus_Ras [dendgeom] + Ras_slash_GAP [dendgeom]
   rate = k3 * Ras_slash_GAP_slash_GAP_minus_inact_minus_ras_slash_GAP_minus_inact_minus_ras_cplx
   with k3 = 1.257e-12 litre second^-1
58. Ras_slash_CaM_minus_GEF_slash_CaM_minus_GEF_minus_act_minus_ras_1: Ras_slash_GDP_minus_Ras [dendgeom] + Ras_slash_CaM_minus_GEF [dendgeom] <=> Ras_slash_CaM_minus_GEF_slash_CaM_minus_GEF_minus_act_minus_ras_slash_CaM_minus_GEF_minus_act_minus_ras_cplx [dendgeom]
   rate = k1 * Ras_slash_GDP_minus_Ras * Ras_slash_CaM_minus_GEF - k2 * Ras_slash_CaM_minus_GEF_slash_CaM_minus_GEF_minus_act_minus_ras_slash_CaM_minus_GEF_minus_act_minus_ras_cplx
   with k1 = 2.48886e-13 litre^2 10^-6 mole^-1 second^-1, k2 = 1.0056e-13 litre second^-1
   Kinetics same as GEF-bg_act-ras, but as of March 17, 2006, the kcat is scaled from 0.02 to 0.2 to have a stronger Ca response for the direct MAPK input.
59. Ras_slash_CaM_minus_GEF_slash_CaM_minus_GEF_minus_act_minus_ras_2: Ras_slash_CaM_minus_GEF_slash_CaM_minus_GEF_minus_act_minus_ras_slash_CaM_minus_GEF_minus_act_minus_ras_cplx [dendgeom] => Ras_slash_GTP_minus_Ras [dendgeom] + Ras_slash_CaM_minus_GEF [dendgeom]
   rate = k3 * Ras_slash_CaM_minus_GEF_slash_CaM_minus_GEF_minus_act_minus_ras_slash_CaM_minus_GEF_minus_act_minus_ras_cplx
   with k3 = 2.514e-14 litre second^-1
60. PKM_slash_PKM_synthesis_slash_kenz_1: PKM_slash_AA_pool [dendgeom] + PKM_slash_PKM_synthesis [dendgeom] <=> PKM_slash_PKM_synthesis_slash_kenz_slash_kenz_cplx [dendgeom]
   rate = k1 * PKM_slash_AA_pool * PKM_slash_PKM_synthesis - k2 * PKM_slash_PKM_synthesis_slash_kenz_slash_kenz_cplx
   with k1 = 3.14253e-15 litre^2 10^-6 mole^-1 second^-1, k2 = 2.514e-14 litre second^-1
61. PKM_slash_PKM_synthesis_slash_kenz_2: PKM_slash_PKM_synthesis_slash_kenz_slash_kenz_cplx [dendgeom] => PKC_slash_PKM_minus_zeta [dendgeom] + PKM_slash_PKM_synthesis [dendgeom]
   rate = k3 * PKM_slash_PKM_synthesis_slash_kenz_slash_kenz_cplx
   with k3 = 6.285e-15 litre second^-1
62. PKM_slash_Ca_dot_detector_complex_slash_kenz_1: PKM_slash_PKM_activator [dendgeom] + PKM_slash_Ca_dot_detector_complex [dendgeom] <=> PKM_slash_Ca_dot_detector_complex_slash_kenz_slash_kenz_cplx [dendgeom]
   rate = k1 * PKM_slash_PKM_activator * PKM_slash_Ca_dot_detector_complex - k2 * PKM_slash_Ca_dot_detector_complex_slash_kenz_slash_kenz_cplx
   with k1 = 2.51398e-14 litre^2 10^-6 mole^-1 second^-1, k2 = 1.0056e-13 litre second^-1
63. PKM_slash_Ca_dot_detector_complex_slash_kenz_2: PKM_slash_Ca_dot_detector_complex_slash_kenz_slash_kenz_cplx [dendgeom] => PKM_slash_PKM_synthesis [dendgeom] + PKM_slash_Ca_dot_detector_complex [dendgeom]
   rate = k3 * PKM_slash_Ca_dot_detector_complex_slash_kenz_slash_kenz_cplx
   with k3 = 2.514e-14 litre second^-1

Rules and equations
- PKC_minus_active = PKC_slash_PKC_minus_Ca_minus_memb_star_ + PKC_slash_PKC_minus_DAG_minus_memb_star_ + PKC_slash_PKM_minus_zeta